# EIF4EBP3
Organism: Homo sapiens
Identifier: O60516
Protein name: Eukaryotic translation initiation factor 4E-binding protein 3

Regulation collected from pathway and interaction resources:
MTOR (Serine/threonine-protein kinase mTOR) activates (majority of sources) or inhibits EIF4EBP3 [SIGNOR, SPIKE; PMID 14967450, 16288292]
E2F4 (Transcription factor E2F4) regulates transcription of EIF4EBP3 [HTRIdb; PMID 17531812]
Binding partners, no direction known: EIF4E2 [HINT, HPRD, SPIKE; PMID 33961781, 16189514]

Intercellular roles and location: intracellular